Regulon: LldR regulon
Species: Desulfovibrio salexigens DSM 2638
Database: RegPrecise 3
Biological process: Lactate utilization
Effector: L-lactate
Regulator family: GntR/Others
Regulator locus tag: Desal_1467
Regulog: LldR - Desulfovibrionales
Regulator type: Transcription factor
Regulation mode: repressor
Size: 3 genes in 1 operons
Method: comparative genomics reconstruction; positions are relative to the first gene's start codon

Regulated operons:
- lldR-lldX-lldD. Sites: TATCGGTCAGACCAATT at -47 (score 5.5); AATTGGTAGGACCCATT at -17 (score 5.8). Genes: lldR (Desal_1467): Lactate-responsive regulator LldR, GntR family; lldX (Desal_1466): predicted lactate permease, DUF81 family; lldD (Desal_1465): L-lactate dehydrogenase, FMN-dependent.
